EC 3.6.1.23: dUTP diphosphatase (part 1 of 2)

Other names: deoxyuridine-triphosphatase; desoxyuridine 5'-triphosphatase; desoxyuridine 5'-triphosphate nucleotidohydrolase; dUTPase; dUTP pyrophosphatase
Class: Hydrolases (EC 3.-.-.-) > Acting on acid anhydrides (EC 3.6.-.-) > In phosphorus-containing anhydrides (EC 3.6.1.-)
Reaction catalysed:
- dUTP + H2O = dUMP + diphosphate + H(+)
Rhea reactions: dUTP + H2O = dUMP + diphosphate + H(+) (RHEA:10248)
Cofactors recorded on its proteins: Mg(2+) (537)
Pathways recorded on its proteins:
- Pyrimidine metabolism; dUMP biosynthesis; dUMP from dCTP (dUTP route) (454)

Swiss-Prot proteins (561 in 511 organisms):
- Acaryochloris marina (strain MBIC 11017): dut (B0C9N7)
- Acidiphilium cryptum (strain JF-5): dut (A5FZ98)
- Acinetobacter baumannii (strain AB0057): dut (B7I7U2)
- Acinetobacter baumannii (strain AB307-0294): dut (B7GYK9)
- Acinetobacter baumannii (strain ACICU): dut (B2HV28)
- Acinetobacter baumannii (strain ATCC 17978 / DSM 105126 / CIP 53.77 / LMG 1025 / NCDC KC755 / 5377): dut (A3M324)
- Acinetobacter baumannii (strain AYE): dut (B0V8Y8)
- Acinetobacter baumannii (strain SDF): dut (B0VTE5)
- Acinetobacter baylyi (strain ATCC 33305 / BD413 / ADP1): dut (Q6FDR0)
- Actinobacillus pleuropneumoniae serotype 3 (strain JL03): dut (B0BTZ3)
- Actinobacillus pleuropneumoniae serotype 5b (strain L20): dut (A3N3Q6)
- Actinobacillus pleuropneumoniae serotype 7 (strain AP76): dut (B3H338)
- Actinobacillus succinogenes (strain ATCC 55618 / DSM 22257 / CCUG 43843 / 130Z): dut (A6VK96)
- Aeromonas hydrophila subsp. hydrophila (strain ATCC 7966 / DSM 30187 / BCRC 13018 / CCUG 14551 / JCM 1027 / KCTC 2358 / NCIMB 9240 / NCTC 8049): dut (A0KEM6)
- Aeromonas salmonicida (strain A449): dut (A4STD7)
- Aeropyrum pernix (strain ATCC 700893 / DSM 11879 / JCM 9820 / NBRC 100138 / K1): dut (Q9YG32)
- Afipia carboxidovorans (strain ATCC 49405 / DSM 1227 / KCTC 32145 / OM5) (Oligotropha carboxidovorans): dut (B6JCQ3)
- African swine fever virus (isolate Pig/Kenya/KEN-50/1950) (ASFV): Ken-143 (P0C9C5)
- African swine fever virus (isolate Tick/Malawi/Lil 20-1/1983) (ASFV): Mal-139 (Q65243)
- African swine fever virus (isolate Tick/South Africa/Pretoriuskop Pr4/1996) (ASFV): Pret-143 (P0C9C3)
- African swine fever virus (isolate Warthog/Namibia/Wart80/1980) (ASFV): War-141 (P0C9C4)
- African swine fever virus (strain Badajoz 1971 Vero-adapted) (Ba71V) (ASFV): Ba71V-131 (Q65199)
- Agrobacterium fabrum (strain C58 / ATCC 33970) (Agrobacterium tumefaciens (strain C58)): dut (Q8UII1)
- Albidiferax ferrireducens (strain ATCC BAA-621 / DSM 15236 / T118) (Rhodoferax ferrireducens): dut (Q21V41)
- Alcanivorax borkumensis (strain ATCC 700651 / DSM 11573 / NCIMB 13689 / SK2): dut (Q0VT60)
- Alcelaphine herpesvirus 1 (strain C500) (AlHV-1) (Malignant catarrhal fever virus): DUT (O36404)
- Alkaliphilus metalliredigens (strain QYMF): dut (A6TLM6)
- Anaeromyxobacter dehalogenans (strain 2CP-C): dut (Q2IQ00)
- Anaeromyxobacter dehalogenans (strain ATCC BAA-258 / DSM 21875 / 2CP-1): dut (B8JFZ2)
- Anaeromyxobacter sp. (strain Fw109-5): dut (A7H9F9)
- Anaeromyxobacter sp. (strain K): dut (B4UHG6)
- Anaplasma marginale (strain Florida): dut (B9KIY0)
- Anaplasma marginale (strain St. Maries): dut (Q5PAE6)
- Antonospora locustae (Microsporidian parasite) (Nosema locustae): DUT1 (Q6E4Q0)
- Aquifex aeolicus (strain VF5): dut (O66592)
- Arabidopsis thaliana (Mouse-ear cress): DUT (Q9STG6)
- Archaeoglobus fulgidus (strain ATCC 49558 / DSM 4304 / JCM 9628 / NBRC 100126 / VC-16): dut (O29157)
- Aromatoleum aromaticum (strain DSM 19018 / LMG 30748 / EbN1) (Azoarcus sp. (strain EbN1)): dut (Q5P7Z9)
- Avian adenovirus 8 (strain ATCC A-2A) (FAdV-8) (Fowl adenovirus 8): Q9YYS0
- Azoarcus olearius: dut (A1K4K1)
- Azorhizobium caulinodans (strain ATCC 43989 / DSM 5975 / JCM 20966 / LMG 6465 / NBRC 14845 / NCIMB 13405 / ORS 571): dut (A8IPW5)
- Azotobacter vinelandii (strain DJ / ATCC BAA-1303): dut (C1DI55)
- Bacillus subtilis (strain 168): yncF (O31801), yosS (O34919)
- Bacteroides fragilis (strain ATCC 25285 / DSM 2151 / CCUG 4856 / JCM 11019 / LMG 10263 / NCTC 9343 / Onslow / VPI 2553 / EN-2): dut (Q5LIH9)
- Bacteroides fragilis (strain YCH46): dut (Q64ZK3)
- Bacteroides thetaiotaomicron (strain ATCC 29148 / DSM 2079 / JCM 5827 / CCUG 10774 / NCTC 10582 / VPI-5482 / E50): dut (Q8A245)
- Bartonella bacilliformis (strain ATCC 35685 / KC583 / Herrer 020/F12,63): dut (A1URB3)
- Bartonella henselae (strain ATCC 49882 / DSM 28221 / CCUG 30454 / Houston 1) (Rochalimaea henselae): dut (Q6G202)
- Bartonella quintana (strain Toulouse) (Rochalimaea quintana): dut (Q6FYR2)
- Baumannia cicadellinicola subsp. Homalodisca coagulata: dut (Q1LTS1)
- Bdellovibrio bacteriovorus (strain ATCC 15356 / DSM 50701 / NCIMB 9529 / HD100): dut (P61906)
- Beijerinckia indica subsp. indica (strain ATCC 9039 / DSM 1715 / NCIMB 8712): dut (B2IKJ9)
- Bifidobacterium longum (strain DJO10A): dut (B3DRA9)
- Bifidobacterium longum (strain NCC 2705): dut (Q8G4E8)
- Bifidobacterium longum subsp. infantis (strain ATCC 15697 / DSM 20088 / JCM 1222 / NCTC 11817 / S12): dut (B7GQI9)
- Blochmanniella floridana: dut (Q7VRK0)
- Blochmanniella pennsylvanica (strain BPEN): dut (Q491W8)
- Bordetella avium (strain 197N): dut (Q2L2L5)
- Bordetella bronchiseptica (strain ATCC BAA-588 / NCTC 13252 / RB50) (Alcaligenes bronchisepticus): dut (Q7WKE3)
- Bordetella parapertussis (strain 12822 / ATCC BAA-587 / NCTC 13253): dut (Q7W8Z8)
- Bordetella pertussis (strain Tohama I / ATCC BAA-589 / NCTC 13251): dut (Q7VVR1)
- Bradyrhizobium diazoefficiens (strain JCM 10833 / BCRC 13528 / IAM 13628 / NBRC 14792 / USDA 110): dut (O52597)
- Bradyrhizobium sp. (strain BTAi1 / ATCC BAA-1182): dut (A5E891)
- Bradyrhizobium sp. (strain ORS 278): dut (A4YJH3)
- Brucella abortus (strain 2308): dut (Q2YRG4)
- Brucella abortus (strain S19): dut (B2S7B5)
- Brucella abortus biovar 1 (strain 9-941): dut (Q57BK5)
- Brucella canis (strain ATCC 23365 / NCTC 10854 / RM-666): dut (A9M7H5)
- Brucella melitensis biotype 1 (strain ATCC 23456 / CCUG 17765 / NCTC 10094 / 16M): dut (P64004)
- Brucella melitensis biotype 2 (strain ATCC 23457): dut (C0REU2)
- Brucella suis (strain ATCC 23445 / NCTC 10510): dut (A9WWF2)
- Brucella suis biovar 1 (strain 1330): dut (P64005)
- Buchnera aphidicola subsp. Acyrthosiphon pisum (strain 5A): dut (B8D8C4)
- Buchnera aphidicola subsp. Acyrthosiphon pisum (strain APS) (Acyrthosiphon pisum symbiotic bacterium): dut (P57623)
- Buchnera aphidicola subsp. Acyrthosiphon pisum (strain Tuc7): dut (B8D881)
- Buchnera aphidicola subsp. Baizongia pistaciae (strain Bp): dut (P59408)
- Buchnera aphidicola subsp. Schizaphis graminum (strain Sg): dut (Q8K921)
- Burkholderia ambifaria (strain ATCC BAA-244 / DSM 16087 / CCUG 44356 / LMG 19182 / AMMD) (Burkholderia cepacia (strain AMMD)): dut (Q0BCK5)
- Burkholderia ambifaria (strain MC40-6): dut (B1YVA7)
- Burkholderia cenocepacia (strain ATCC BAA-245 / DSM 16553 / LMG 16656 / NCTC 13227 / J2315 / CF5610) (Burkholderia cepacia (strain J2315)): dut (B4E900)
- Burkholderia cenocepacia (strain HI2424): dut (A0K9T8)
- Burkholderia lata (strain ATCC 17760 / DSM 23089 / LMG 22485 / NCIMB 9086 / R18194 / 383): dut (Q39DM5)
- Burkholderia mallei (strain ATCC 23344): dut (Q62HL1)
- Burkholderia mallei (strain NCTC 10229): dut (A2S504)
- Burkholderia mallei (strain NCTC 10247): dut (A3MN10)
- Burkholderia mallei (strain SAVP1): dut (A1V6V5)
- Burkholderia multivorans (strain ATCC 17616 / 249): dut (A9AGN3)
- Burkholderia orbicola (strain AU 1054): dut (Q1BU98)
- Burkholderia orbicola (strain MC0-3): dut (B1JXC6)
- Burkholderia pseudomallei (strain 1106a): dut (A3NSC8)
- Burkholderia pseudomallei (strain 1710b): dut (Q3JV72)
- Burkholderia pseudomallei (strain 668): dut (A3N6P4)
- Burkholderia pseudomallei (strain K96243): dut (Q63WI6)
- Burkholderia thailandensis (strain ATCC 700388 / DSM 13276 / CCUG 48851 / CIP 106301 / E264): dut (Q2T0H6)
- Burkholderia vietnamiensis (strain G4 / LMG 22486) (Burkholderia cepacia (strain R1808)): dut (A4JH35)
- Caldanaerobacter subterraneus subsp. tengcongensis (strain DSM 15242 / JCM 11007 / NBRC 100824 / MB4) (Thermoanaerobacter tengcongensis): dut (Q8RA46)
- Camelpox virus (strain CMS): OPG046 (Q775Z7)
- Camelpox virus (strain M-96): OPG046 (Q8V2Y0)
- Candida albicans (strain SC5314 / ATCC MYA-2876) (Yeast): DUT1 (P0CY19)
- Candida albicans (strain WO-1) (Yeast): DUT1 (C4YFC7)
- Candida glabrata (strain ATCC 2001 / BCRC 20586 / JCM 3761 / NBRC 0622 / NRRL Y-65 / CBS 138) (Yeast) (Nakaseomyces glabratus): DUT1 (Q6FKQ6)
- Caulobacter vibrioides (strain ATCC 19089 / CIP 103742 / CB 15) (Caulobacter crescentus): dut (Q9A253)
- Caulobacter vibrioides (strain NA1000 / CB15N) (Caulobacter crescentus): dut (B8GVZ0)
- Cereibacter sphaeroides (strain ATCC 17023 / DSM 158 / JCM 6121 / CCUG 31486 / LMG 2827 / NBRC 12203 / NCIMB 8253 / ATH 2.4.1.) (Rhodobacter sphaeroides): dut (Q3J0B2)
- Cereibacter sphaeroides (strain KD131 / KCTC 12085) (Rhodobacter sphaeroides): dut (B9KL02)
- Chlamydia abortus (strain DSM 27085 / S26/3) (Chlamydophila abortus): dut (Q5L6D8)
- Chlamydia caviae (strain ATCC VR-813 / DSM 19441 / 03DC25 / GPIC) (Chlamydophila caviae): dut (Q823Q9)
- Chlamydia felis (strain Fe/C-56) (Chlamydophila felis): dut (Q253V7)
- Chlamydia muridarum (strain MoPn / Nigg): dut (Q9PKA2)
- Chlamydia pneumoniae (Chlamydophila pneumoniae): dut (Q9Z9C2)
- Chlamydia trachomatis serovar A (strain ATCC VR-571B / DSM 19440 / HAR-13): dut (Q3KM70)
- Chlamydia trachomatis serovar D (strain ATCC VR-885 / DSM 19411 / UW-3/Cx): dut (O84294)
- Chlamydia trachomatis serovar L2 (strain ATCC VR-902B / DSM 19102 / 434/Bu): dut (B0B7K8)
- Chlamydia trachomatis serovar L2b (strain UCH-1/proctitis): dut (B0BBS3)
- Chlorobaculum parvum (strain DSM 263 / NCIMB 8327) (Chlorobium vibrioforme subsp. thiosulfatophilum): dut (B3QML1)
- Chlorobaculum tepidum (strain ATCC 49652 / DSM 12025 / NBRC 103806 / TLS) (Chlorobium tepidum): dut (O68992)
- Chlorobium chlorochromatii (strain CaD3): dut (Q3AQ75)
- Chlorobium limicola (strain DSM 245 / NBRC 103803 / 6330): dut (B3EIP1)
- Chlorobium luteolum (strain DSM 273 / BCRC 81028 / 2530) (Pelodictyon luteolum): dut (Q3B304)
- Chlorobium phaeobacteroides (strain BS1): dut (B3EPL0)
- Chlorobium phaeobacteroides (strain DSM 266 / SMG 266 / 2430): dut (A1BEP9)
- Chlorobium phaeovibrioides (strain DSM 265 / 1930) (Prosthecochloris vibrioformis (strain DSM 265)): dut (A4SFI9)
- Chloroherpeton thalassium (strain ATCC 35110 / GB-78): dut (B3QW69)
- Chromobacterium violaceum (strain ATCC 12472 / DSM 30191 / JCM 1249 / CCUG 213 / NBRC 12614 / NCIMB 9131 / NCTC 9757 / MK): dut (Q7MBE8)
- Citrifermentans bemidjiense (strain ATCC BAA-1014 / DSM 16622 / JCM 12645 / Bem) (Geobacter bemidjiensis): dut (B5EI65)
- Citrobacter koseri (strain ATCC BAA-895 / CDC 4225-83 / SGSC4696): dut (A8ARM7)
- Clostridioides difficile (Peptoclostridium difficile): dut (O30931)
- Clostridioides difficile (strain 630) (Peptoclostridium difficile): dut (Q181Y7)
- Clostridium acetobutylicum (strain ATCC 824 / DSM 792 / JCM 1419 / IAM 19013 / LMG 5710 / NBRC 13948 / NRRL B-527 / VKM B-1787 / 2291 / W): dut (Q97J61)
- Clostridium kluyveri (strain ATCC 8527 / DSM 555 / NBRC 12016 / NCIMB 10680 / K1): dut (A5N7A5)
- Clostridium novyi (strain NT): dut (A0Q1N5)
- Clostridium tetani (strain Massachusetts / E88): dut (Q895R1)
- Corynebacterium diphtheriae (strain ATCC 700971 / NCTC 13129 / Biotype gravis): dut (P61907)
- Corynebacterium efficiens (strain DSM 44549 / YS-314 / AJ 12310 / JCM 11189 / NBRC 100395): dut (Q8FPH9)
- Corynebacterium glutamicum (strain ATCC 13032 / DSM 20300 / JCM 1318 / BCRC 11384 / CCUG 27702 / LMG 3730 / NBRC 12168 / NCIMB 10025 / NRRL B-2784 / 534): dut (Q8NPA9)
- Corynebacterium glutamicum (strain R): dut (A4QER2)
- Corynebacterium jeikeium (strain K411): dut (Q4JVB1)
- Cowpox virus (strain GRI-90 / Grishak) (CPV): OPG046 (P87630)
- Coxiella burnetii (strain Dugway 5J108-111): dut (A9KGS5)
- Coxiella burnetii (strain RSA 331 / Henzerling II): dut (A9NB28)
- Coxiella burnetii (strain RSA 493 / Nine Mile phase I): dut (Q45920)
- Crocosphaera subtropica (strain ATCC 51142 / BH68) (Cyanothece sp. (strain ATCC 51142)): dut (B1WN93)
- Cronobacter sakazakii (strain ATCC BAA-894) (Enterobacter sakazakii): dut (A7MQ93)
- Cutibacterium acnes (strain DSM 16379 / KPA171202) (Propionibacterium acnes): dut (Q6A8W1)
- Cytophaga hutchinsonii (strain ATCC 33406 / DSM 1761 / CIP 103989 / NBRC 15051 / NCIMB 9469 / D465): dut (Q11Z53)
- Debaryomyces hansenii (strain ATCC 36239 / CBS 767 / BCRC 21394 / JCM 1990 / NBRC 0083 / IGC 2968) (Yeast) (Torulaspora hansenii): DUT1 (Q6BRN7)
- Dechloromonas aromatica (strain RCB): dut (Q47BB1)
- Desulfitobacterium hafniense (strain DSM 10664 / DCB-2): dut (B8FQZ6)
- Desulfitobacterium hafniense (strain Y51): dut (Q24UJ8)
- Desulfotalea psychrophila (strain LSv54 / DSM 12343): dut (Q6AJZ0)
- Dichelobacter nodosus (strain VCS1703A): dut (A5EYG1)
- Dictyoglomus thermophilum (strain ATCC 35947 / DSM 3960 / H-6-12): dut (B5YDD8)
- Dictyoglomus turgidum (strain DSM 6724 / Z-1310): dut (B8E029)
- Dictyostelium discoideum (Social amoeba): dut (Q54BW5)
- Dinoroseobacter shibae (strain DSM 16493 / NCIMB 14021 / DFL 12): dut (A8LKC5)
- Ectopseudomonas mendocina (strain ymp) (Pseudomonas mendocina): dut (A4Y0K9)
- Ehrlichia canis (strain Jake): dut (Q3YRU2)
- Ehrlichia sennetsu (strain ATCC VR-367 / Miyayama) (Neorickettsia sennetsu): dut (Q2GCH5)
- Encephalitozoon cuniculi (strain GB-M1) (Microsporidian parasite): DUT1 (Q8SRS0)
- Enterobacter sp. (strain 638): dut (A4W509), nudI (A4WDK7)
- Epstein-Barr virus (strain AG876) (HHV-4) (Human herpesvirus 4): DUT (Q07275)
- Epstein-Barr virus (strain B95-8) (HHV-4) (Human herpesvirus 4): DUT (P03195)
- Equine herpesvirus 1 (strain Ab4p) (EHV-1) (Equine abortion virus): DUT (P28892)
- Equine herpesvirus 2 (strain 86/87) (EHV-2): DUT (Q66656)
- Equine herpesvirus 4 (strain 1942) (EHV-4) (Equine rhinopneumonitis virus): DUT (Q00030)
- Eremothecium gossypii (strain ATCC 10895 / CBS 109.51 / FGSC 9923 / NRRL Y-1056) (Yeast) (Ashbya gossypii): DUT1 (Q74ZF0)
- Erwinia tasmaniensis (strain DSM 17950 / CFBP 7177 / CIP 109463 / NCPPB 4357 / Et1/99): dut (B2VF80)
- Escherichia coli (strain 55989 / EAEC): dut (B7L763), nudI (B7LAR6)
- Escherichia coli (strain ATCC 8739 / DSM 1576 / NBRC 3972 / NCIMB 8545 / WDCM 00012 / Crooks): dut (B1IYW0), nudI (B1IXT6)
- Escherichia coli (strain K12 / DH10B): dut (B1X974), nudI (B1X8W4)
- Escherichia coli (strain K12 / MC4100 / BW2952): dut (C4ZXN2), nudI (C4ZU93)
- Escherichia coli (strain K12): dut (P06968), nudI (P52006)
- Escherichia coli (strain SE11): dut (B6I3L7), nudI (B6I7J4)
- Escherichia coli (strain SMS-3-5 / SECEC): dut (B1LK77), nudI (B1LLK5)
- Escherichia coli (strain UTI89 / UPEC): dut (Q1R4V2), nudI (Q1R9G4)
- Escherichia coli O127:H6 (strain E2348/69 / EPEC): dut (B7UM46), nudI (B7UFR3)
- Escherichia coli O139:H28 (strain E24377A / ETEC): dut (A7ZTJ1), nudI (A7ZP69)
- Escherichia coli O157:H7: dut (P64007), nudI (Q8XE00)
- Escherichia coli O157:H7 (strain EC4115 / EHEC): dut (B5YWD8)
- Escherichia coli O17:K52:H18 (strain UMN026 / ExPEC): dut (B7NEU4), nudI (B7N5L6)
- Escherichia coli O1:K1 / APEC: dut (A1AHH1), nudI (A1ADA3)
- Escherichia coli O45:K1 (strain S88 / ExPEC): dut (B7MFK1), nudI (B7MG18)
- Escherichia coli O6:H1 (strain CFT073 / ATCC 700928 / UPEC): dut (P64006), nudI (Q8FFM5)
- Escherichia coli O6:K15:H31 (strain 536 / UPEC): dut (Q0TBG9), nudI (Q0TFJ1)
- Escherichia coli O7:K1 (strain IAI39 / ExPEC): dut (B7NQ01), nudI (B7NN72)
- Escherichia coli O8 (strain IAI1): dut (B7M4C5), nudI (B7M5T3)
- Escherichia coli O81 (strain ED1a): dut (B7N1U1), nudI (B7MXT2)
- Escherichia coli O9:H4 (strain HS): dut (A8A6A2), nudI (A8A2B8)
- Escherichia fergusonii (strain ATCC 35469 / DSM 13698 / CCUG 18766 / IAM 14443 / JCM 21226 / LMG 7866 / NBRC 102419 / NCTC 12128 / CDC 0568-73): dut (B7LVK1), nudI (B7LM80)
- Escherichia phage T5 (Enterobacteria phage T5): DUT (O48500)
- Feline immunodeficiency virus (isolate Petaluma) (FIV): pol (P16088)
- Feline immunodeficiency virus (isolate TM2) (FIV): pol (P31822)
- Feline immunodeficiency virus (strain San Diego) (FIV): pol (P19028)
- Finegoldia magna (strain ATCC 29328 / DSM 20472 / WAL 2508) (Peptostreptococcus magnus): dut (B0S1D8)
- Flavobacterium johnsoniae (strain ATCC 17061 / DSM 2064 / JCM 8514 / BCRC 14874 / CCUG 350202 / NBRC 14942 / NCIMB 11054 / UW101) (Cytophaga johnsonae): dut (A5FL22)
- Fowl adenovirus A serotype 1 (strain CELO / Phelps) (FAdV-1) (Avian adenovirus gal1 (strain Phelps)): 1 (Q89662)
- Fowlpox virus (strain NVSL) (FPV): DUT (Q9J5G5)
- Francisella philomiragia subsp. philomiragia (strain ATCC 25017 / CCUG 19701 / FSC 153 / O#319-036): dut (B0U0Z5)
- Francisella tularensis subsp. holarctica (strain FTNF002-00 / FTA): dut (A7N9S0)
- Francisella tularensis subsp. holarctica (strain LVS): dut (Q2A5H6)
- Francisella tularensis subsp. holarctica (strain OSU18): dut (Q0BNT3)
- Francisella tularensis subsp. mediasiatica (strain FSC147): dut (B2SDZ1)
- Francisella tularensis subsp. novicida (strain ATCC 15482 / CCUG 33449 / U112): dut (A0Q4H7)
- Francisella tularensis subsp. tularensis (strain FSC 198): dut (Q14JC6)
- Francisella tularensis subsp. tularensis (strain SCHU S4 / Schu 4): dut (Q5NHX4)
- Francisella tularensis subsp. tularensis (strain WY96-3418): dut (A4IZU0)
- Frog virus 3 (isolate Goorha) (FV-3): FV3-063R (Q6GZR2)
- Fusobacterium nucleatum subsp. nucleatum (strain ATCC 25586 / DSM 15643 / BCRC 10681 / CIP 101130 / JCM 8532 / KCTC 2640 / LMG 13131 / VPI 4355): dut (Q8RER7)
- Gallid herpesvirus 2 (strain Chicken/Md5/ATCC VR-987) (GaHV-2) (Marek's disease herpesvirus type 1): DUT (Q9E6M6)
- Gamma-proteobacterium EBAC31A08: dut (Q9F7S4)
- Geobacter metallireducens (strain ATCC 53774 / DSM 7210 / GS-15): dut (Q39V99)
- Geobacter sp. (strain M21): dut (C6E2P3)
- Geobacter sulfurreducens (strain ATCC 51573 / DSM 12127 / PCA): dut (P61908)
- Geotalea daltonii (strain DSM 22248 / JCM 15807 / FRC-32) (Geobacter daltonii): dut (B9M1G7)
- Glaesserella parasuis serovar 5 (strain SH0165) (Haemophilus parasuis): dut (B8F854)
- Gloeobacter violaceus (strain ATCC 29082 / PCC 7421): dut (Q7NKL2)
- Gloeothece citriformis (strain PCC 7424) (Cyanothece sp. (strain PCC 7424)): dut (B7KFZ3)
- Gluconobacter oxydans (strain 621H) (Gluconobacter suboxydans): dut (Q5FN20)
- Haemophilus ducreyi (strain 35000HP / ATCC 700724): dut (Q7VN49)
- Haemophilus influenzae (strain 86-028NP): dut (Q4QLV3)
- Haemophilus influenzae (strain ATCC 51907 / DSM 11121 / KW20 / Rd): dut (P43792)
- Haemophilus influenzae (strain PittEE): dut (A5UDB4)
- Haemophilus influenzae (strain PittGG): dut (A5UI95)
- Hahella chejuensis (strain KCTC 2396): dut (Q2SN67)
- Halobacterium salinarum (strain ATCC 29341 / DSM 671 / R1): dut (B0R858)
- Halobacterium salinarum (strain ATCC 700922 / JCM 11081 / NRC-1) (Halobacterium halobium): dut (Q9HMF3)
- Halorhodospira halophila (strain DSM 244 / SL1) (Ectothiorhodospira halophila (strain DSM 244 / SL1)): dut (A1WZE9)
- Hamiltonella defensa subsp. Acyrthosiphon pisum (strain 5AT): dut (C4K8Y6)
- Helicobacter acinonychis (strain Sheeba): dut (Q17WJ4)
- Helicobacter hepaticus (strain ATCC 51449 / 3B1): dut (Q7VJU0)
- Helicobacter pylori (strain ATCC 700392 / 26695) (Campylobacter pylori): dut (O25536)
- Helicobacter pylori (strain HPAG1): dut (Q1CT07)
- Helicobacter pylori (strain J99 / ATCC 700824) (Campylobacter pylori J99): dut (Q9ZKY3)
- Helicobacter pylori (strain P12): dut (B6JM89)
- Helicobacter pylori (strain Shi470): dut (B2USW5)
- Heliobacterium modesticaldum (strain ATCC 51547 / Ice1): dut (B0TAH2)
- Herminiimonas arsenicoxydans: dut (A4G3E3)
- Histophilus somni (strain 129Pt) (Haemophilus somnus): dut (Q0I0Y1)
- Histophilus somni (strain 2336) (Haemophilus somnus): dut (B0UUW5)
- Homo sapiens (Human): DUT (P33316)
- Human adenovirus D serotype 9 (HAdV-9) (Human adenovirus 9): E4 (P89079)
- Human cytomegalovirus (strain AD169) (HHV-5) (Human herpesvirus 5): DUT (P16824)
- Human cytomegalovirus (strain Merlin) (HHV-5) (Human herpesvirus 5): DUT (Q6SW70)
- Human herpesvirus 1 (strain 17) (HHV-1) (Human herpes simplex virus 1): DUT (P10234)
- Human herpesvirus 2 (strain HG52) (HHV-2) (Human herpes simplex virus 2): DUT (P89469)
- Human herpesvirus 4 (strain GD1) (HHV-4): DUT (Q3KST7)
- Human herpesvirus 6A (strain GS) (HHV-6 variant A) (Human B lymphotropic virus): DUT (P30007)
- Human herpesvirus 6A (strain Uganda-1102) (HHV-6 variant A) (Human B lymphotropic virus): DUT (Q06095)
- Human herpesvirus 6B (strain Z29) (HHV-6 variant B) (Human B lymphotropic virus): DUT (P52541)
- Human herpesvirus 7 (strain JI) (HHV-7) (Human T lymphotropic virus): DUT (P52341)
